# CHRNA3-P2RX2 complex

Organism: Homo sapiens
Source: CORUM
Cell line: HEK293 cells
Purification: coimmunoprecipitation
Reference: PMID 26801076

This is a first demonstration of a tight functional interaction between P2XR and nAChR in the regulation of neurotransmitter release in the brain based on their co-localization and physical association in the rat hippocampus.

Subunits (2):
- P2RX2 (purinergic receptor P2X 2): P2X purinoceptor 2
- CHRNA3 (cholinergic receptor nicotinic alpha 3 subunit): Neuronal acetylcholine receptor subunit alpha-3

Functions: regulation of neurotransmitter secretion
